Biocompatibility pathways and mechanisms for bioactive materials: The bioactivity zone
Biocompatibility pathways and mechanisms for bioactive materials: The bioactivity zone. David F. Williams. Bioact Mater. 2022 Apr;10:306-322. PMC8636667, F4

FAK–NF–κB signaling pathway mediates cell adhesion and the immune response of macrophages cultured on the surface of the nanostructure materials. Reproduced from Chen et al, [] Nano Lett. 19 (2019) 3480–3489, with permission.

Text mining of the figure suggests these Homo sapiens genes: FYN, GRB2, PDK1, PDK2, SHE, FRS2
